Organism: Escherichia coli O157:H7 (strain EC4115 / EHEC)

Sub-pathway: L-tryptophan from chorismate
Step 5 of 5: Tryptophan synthase alpha chain, gene trpA (ECH74115_1892), UniProt B5YZP0, EC 4.2.1.20
  (1S,2R)-1-C-(indol-3-yl)glycerol 3-phosphate + L-serine = D-glyceraldehyde 3-phosphate + L-tryptophan + H2O [RHEA:10532]
  Evidence for the pathway: by sequence model
Step 5 of 5: Tryptophan synthase beta chain, gene trpB (ECH74115_1893), UniProt B5YZP1, EC 4.2.1.20
  (1S,2R)-1-C-(indol-3-yl)glycerol 3-phosphate + L-serine = D-glyceraldehyde 3-phosphate + L-tryptophan + H2O [RHEA:10532]
  Cofactors: pyridoxal 5'-phosphate
  Evidence for the pathway: by sequence model

Pathway: L-tryptophan biosynthesis (amino-acid biosynthesis) in Escherichia coli O157:H7 (strain EC4115 / EHEC).
